Photo shows the signaling pathways in which each long non-coding factor interacts through different MIR signaling pathways (By Figdraw
Research progress on the development and progression of long non-coding RNA in upper gastrointestinal adenocarcinoma. Haitao Wei, et al. Discov Oncol. 2025 Dec;16(NA). PMC12127259, F3

The photo shows the signaling pathways in which each long non-coding factor interacts through different MIR signaling pathways (By Figdraw.)

Candidate Homo sapiens genes, from OCR of the figure and alias matching: LINC01503, LINC00641, MIR4455, VIM, VEGFA
